MNXR134134: carbonyl reductase (NADPH)

Reaction: NADH (MNXM10) + 4-Benzoylpyridine (MNXM163678) = Unknown (MNXM1104963) + NAD(+) (MNXM8)
Not balanced or not checked.
Compounds:
- NADH (MNXM10; chebi:57945), C21H27N7O14P2, charge -2, SMILES NC(=O)C1=CN([C@@H]2O[C@H](COP(=O)([O-])OP(=O)([O-])OC[C@H]3O[C@@H](N4C=NC5=C4N=CN=C5N)[C@H](O)[C@@H]3O)[C@@H](O)[C@H]2O)C=CC1
- 4-Benzoylpyridine (MNXM163678; chebi:194620), C12H9NO, charge 0, SMILES O=C(C1=CC=CC=C1)C1=CC=NC=C1
- Unknown (MNXM1104963; sabiorkM:7)
- NAD(+) (MNXM8; chebi:57540), C21H26N7O14P2, charge -1, SMILES NC(=O)C1=CC=C[N+]([C@@H]2O[C@H](COP(=O)([O-])OP(=O)([O-])OC[C@H]3O[C@@H](N4C=NC5=C4N=CN=C5N)[C@H](O)[C@@H]3O)[C@@H](O)[C@H]2O)=C1
EC numbers: 1.1.1.184 (carbonyl reductase (NADPH))

The same reaction in each source database:
- SABIO-RK 9944: NADH + 4-Benzoylpyridine = Unknown + NAD+
